MT1X (Homo sapiens): relations recorded in Comparative Toxicogenomics Database
This database curates links between chemicals and genes. Its gene-to-gene pairs are inferred by rule, often only because both genes are linked to the same chemical, so the cited papers may not show a direct effect.

MT1X controls expression of LDAF1 [PMID 16629173].
MT1X has its expression controlled by ATP7B [PMID 24892424]; GPER1 [PMID 19153601]; IL6; NOG [PMID 27188386]; STK17A; TGFB1 [PMID 30165855].
MT1X has its state changed by ABCC1 [PMID 12018890, 23052202, 26598702]; AQP7 [PMID 11972053, 32406909]; AQP9 [PMID 11972053, 15336539, 16968895, 19100828, 19341753, 23563754 and 3 more]; AS3MT [PMID 28537708, 32406909]; CSF3 [PMID 22940758, 26598702]; CTSL [PMID 23968587, 32406909]; GSTO1 [PMID 16930657, 32406909]; PNP [PMID 12928150, 19248796, 32406909]; SLC2A1 [PMID 17064664, 26598702]; SLCO1B1 [PMID 16479312, 32406909].
MT1X is affected by (-)-demecolcine [PMID 23649840]; (-)-epigallocatechin 3-gallate [PMID 20471814, 35701726]; 1-chloro-2,4-dinitrobenzene [PMID 20566472]; 17beta-estradiol [PMID 17404688, 17982697, 19153601, 19619570, 20106945, 21632981 and 2 more]; 2,2',4,4',5,5'-hexachlorobiphenyl [PMID 20638727]; 2,3,7,8-tetrachlorodibenzodioxine [PMID 19619570, 20106945, 26238291]; 2-palmitoylglycerol [PMID 37199045]; 3-cyanoalanine [PMID 22639083]; 5-aza-2'-deoxycytidine [PMID 19151715]; 5-fluorouracil [PMID 17039268]; Aflatoxin B2 alpha [PMID 30157460]; Arsenic [PMID 17409696]; Arsenic Trioxide [PMID 15725085, 19128835, 19417148, 22521957, 22555517, 24356939 and 4 more]; Bandrowski's base [PMID 20566472]; CGP 52608 [PMID 28238834]; Copper [PMID 17409696, 17948801, 20971185, 22971577, 24690739, 24892424 and 1 more]; D-penicillamine [PMID 24892424]; Delta(9)-tetrahydrocannabinol [PMID 26504004]; Gold [PMID 25523186]; Lactic Acid [PMID 30851411]; N(alpha)-methyl-L-tryptophan [PMID 31054353]; N,N,N',N'-tetrakis(2-pyridylmethyl)ethylenediamine [PMID 17018880, 19013360]; N-acetyl-L-cysteine [PMID 18723479, 20054154, 29408318]; N-nitrosodimethylamine [PMID 17547211]; Platinum [PMID 28465190].
MT1X is affected by Resveratrol [PMID 23750556, 26667767]; Silver [PMID 12524046, 17948801, 18394669, 26014281, 26551752, 27180073 and 1 more]; Tolmetin glucuronide [PMID 26528891]; Vincristine [PMID 23649840]; Zinc deficiency [PMID 11168427, 12524046, 14568174, 15226459, 16870260, 17409696 and 6 more]; acrylamide [PMID 32763439]; afimoxifene [PMID 19153601]; aflatoxin B1 [PMID 20106945, 21632981, 21641981, 22100608]; aldehyde [PMID 25014914]; all-trans-retinoic acid [PMID 21934132]; alpha-hexylcinnamaldehyde [PMID 20566472]; amiodarone [PMID 19774075, 36586010]; antimony(0) [PMID 17547211]; aristolochic acid A [PMID 33212167]; arsenite(3-) [PMID 32406909]; avobenzone [PMID 31016361]; azaspiracid [PMID 28939011]; bathocuproine disulfonic acid [PMID 15477007]; benzene [PMID 21843810]; benzo[a]pyrene [PMID 20064835, 20106945, 21632981, 21871943, 30157460, 32234424]; beta-naphthoflavone [PMID 32151702, 32858204]; bisphenol A [PMID 29718440, 30903817]; bosentan [PMID 29761207]; butanal [PMID 26079696]; cadmium atom [PMID 14568174, 15952643, 16439709, 16827180, 17409696, 17590860 and 11 more].
MT1X is affected by cadmium dichloride [PMID 12634122, 14555400, 20054154, 26314618, 26409624, 26525392 and 1 more]; calcitriol [PMID 21592394]; cannabidiol [PMID 26504004, 33244087]; chloropicrin [PMID 26352163]; cinnamyl alcohol [PMID 20566472]; cisplatin [PMID 27392435, 27594783, 33545341]; cobalt dichloride [PMID 19376846, 22941251]; copper(II) chloride [PMID 17211630, 19789329, 24343273]; copper(II) oxide [PMID 22077320, 24343273]; copper(II) sulfate [PMID 19549813]; cortisol [PMID 18077514, 21267416]; cyclosporin A [PMID 25562108, 27989131]; cytarabine [PMID 21198554]; dexamethasone [PMID 25047013]; dichromium trioxide [PMID 12634122]; dioxygen [PMID 17914565, 24236059, 26516004]; dipotassium bis[mu-tartrato(4-)]diantimonate(2-) trihydrate [PMID 17547211, 28713220]; disulfiram [PMID 19789329, 20566472, 24690739]; dorsomorphin [PMID 27188386]; elesclomol [PMID 18723479]; entinostat [PMID 26272509, 27188386]; ethylparaben [PMID 37690743]; eugenol [PMID 20566472]; genistein [PMID 18847459]; genistein 7-O-beta-D-glucoside [PMID 16719502].
MT1X is affected by glycidyl methacrylate [PMID 36641056]; hexadecanoic acid [PMID 17658692]; hydrogen peroxide [PMID 12414654, 21179406]; isobutanol [PMID 29432896]; isoeugenol [PMID 20566472]; lead diacetate [PMID 12634122, 22839698]; leflunomide [PMID 28988120]; lipopolysaccharide [PMID 26667767]; menadione [PMID 12414654, 20044591]; mercury dibromide [PMID 26272509, 27188386]; methoxyacetic acid [PMID 15103026]; methylarsonous acid [PMID 22108045, 25177542]; methylmercury chloride [PMID 28001369]; micronutrient [PMID 34083740]; motexafin gadolinium [PMID 15867382, 16357179]; nickel dichloride [PMID 21111804, 21455298]; nickel sulfate [PMID 20566472]; nitroprusside [PMID 17018880]; organoselenium compound [PMID 25167922]; p-chloromercuribenzoic acid [PMID 26272509, 27188386]; paracetamol [PMID 21420995]; parathion [PMID 17982697]; pentanal [PMID 26079696]; phenol [PMID 17547211]; phenylmercury acetate [PMID 26272509, 27188386].
MT1X is affected by piroxicam [PMID 21858171]; poly(ethylene glycol) [PMID 24888373]; potassium dichromate [PMID 18332044]; progesterone [PMID 17404688, 18037150, 21795739]; promegestone [PMID 15103026]; propanal [PMID 26079696]; pyrrolidine dithiocarbamate [PMID 15477007]; quercetin [PMID 21632981]; rotenone [PMID 36586010]; silicon dioxide [PMID 23806026]; silver molecular entity [PMID 32447489]; silver(1+) nitrate [PMID 22831968, 27180073]; sodium arsenite [PMID 11693492, 12634122, 12679051, 14555400, 16966095, 24516582 and 4 more]; sunitinib [PMID 31533062]; temozolomide [PMID 31758290]; tert-butyl hydroperoxide [PMID 12414654, 15336504]; testosterone [PMID 21592394, 33359661]; tunicamycin [PMID 29453283]; valproic acid [PMID 23179753, 24383497, 25192806, 25979313, 26272509, 27188386 and 2 more]; vorinostat [PMID 27188386]; zinc acetate [PMID 16357179]; zinc dichloride [PMID 16870260, 20471814, 33645215]; zinc sulfate [PMID 15226459, 17018880, 18077514, 19013360, 22722935]; ziram [PMID 32870474].
MT1X is in a complex with G3BP1; RORA.